EC 1.1.1.236: tropinone reductase II

Other names: pseudotropine forming tropinone reductase; TR-II; tropinone reductase
Class: Oxidoreductases (EC 1.-.-.-) > Acting on the CH-OH group of donors (EC 1.1.-.-) > With NAD(+) or NADP(+) as acceptor (EC 1.1.1.-)
Reaction catalysed:
- pseudotropine + NADP(+) = tropinone + NADPH + H(+)
Rhea reactions: pseudotropine + NADP(+) = tropinone + NADPH + H(+) (RHEA:24244)
Comments:
- Represents, along with EC 1.1.1.206, a branch point in tropane alkaloid metabolism.
- Tropine (the product of EC 1.1.1.206) is incorporated into hyoscyamine and scopolamine whereas pseudotropine (the product of EC 1.1.1.236) is the first specific metabolite on the pathway to the calystegines.
- Both enzymes are always found together in any given tropane-alkaloid-producing species, have a common substrate, tropinone, and are strictly stereospecific.
Pathways recorded on its proteins:
- Alkaloid biosynthesis; tropane alkaloid biosynthesis (2)

Swiss-Prot proteins (3 in 3 organisms):
- Cochlearia officinalis (Common scurvygrass): TR (A7DY56)
- Datura stramonium (Jimsonweed) (Common thornapple): TR2 (P50163)
- Hyoscyamus niger (Black henbane): TR2 (P50164)
